2-methyl-2H-pyrazole-3-carboxylic acid (2-methyl-4-o-tolylazophenyl)amide
organism not stated, Comparative Toxicogenomics Database, MeSH C511621

2-methyl-2H-pyrazole-3-carboxylic acid (2-methyl-4-o-tolylazophenyl)amide results in decreased activity of protein:
- AHR (PMID 23196670)

Interactions in context:
- 2-methyl-2H-pyrazole-3-carboxylic acid (2-methyl-4-o-tolylazophenyl)amide binds to and results in decreased activity of AHR protein (PMID 22044530, 22596188, 22664790)
